# MASP1
Type: protein
Organism: Homo sapiens
Identifier: P48740
Protein name: Mannan-binding lectin serine protease 1

Curated causal relations that act on it:
1. COLEC11 (Collectin-11) up-regulates the activity of MASP1 by binding.
  Evidence (PMID 20956340; in vitro): On the basis of the significant concentration of CL-11 in circulation and CL-11's interaction with various microorganisms and MASP-1 and/or MASP-3, it is conceivable that CL-11 plays a role in activation of the complement system and in the defense against invading microorganisms.
2. FCN2 (Ficolin-2) up-regulates the activity of MASP1 by binding.
  Evidence (PMID 11907111; Homo sapiens, plasma cell): H-ficolin binds to PSA, a polysaccharide produced by Aerococcus viridans. C4 was activated by H-ficolin preparations bound to PSA which had been coated on ELISA plates. These results indicate that H-ficolin is a second ficolin which is associated with MASPs and sMAP, and which activates the lectin pathway Proteolytic activation of complement components by H-ficolin-MASP.
3. FCN3 (Ficolin-3) up-regulates the activity of MASP1 by binding.
  Evidence (PMID 11907111; Homo sapiens, plasma cell): H-ficolin binds to PSA, a polysaccharide produced by Aerococcus viridans. C4 was activated by H-ficolin preparations bound to PSA which had been coated on ELISA plates. These results indicate that H-ficolin is a second ficolin which is associated with MASPs and sMAP, and which activates the lectin pathway Proteolytic activation of complement components by H-ficolin-MASP.
4. MBL2 (Mannose-binding protein C) up-regulates the activity of MASP1 by binding.
  Evidence (PMID 9087411; Homo sapiens, plasma cell): The results (Fig. 3A) show that the anti-MBL antibody, in addition to binding MBL captures both MASP-1 and MASP-2 Our results emphasize the similarity between complement activation through the MBL, or 'MBLectin' pathway of the innate immune system and the classical pathway of complement activation (Fig. 5).